Enzyme: beta-primeverosidase
EC 3.2.1.149
Class: Hydrolases > Glycosylases > Glycosidases, i.e. enzymes that hydrolyse O- and S-glycosyl compounds
Systematic name: 6-O-(beta-D-xylopyranosyl)-beta-D-glucopyranoside 6-O-(beta-D-xylosyl)-beta-D-glucohydrolase

Reaction:
* a 6-O-(beta-D-xylopyranosyl)-beta-D-glucopyranoside + H2O = 6-O-(beta-D-xylopyranosyl)-beta-D-glucopyranose + an alcohol

Reactions in KEGG:
* 6-O-(beta-D-Xylopyranosyl)-beta-D-glucopyranoside + H2O <=> 6-O-(beta-D-Xylopyranosyl)-beta-D-glucopyranose + Alcohol (R05788)

Substrates:
* 6-O-(beta-D-xylopyranosyl)-beta-D-glucopyranoside; H2O

Products:
* 6-O-(beta-D-xylopyranosyl)-beta-D-glucopyranose; alcohol

Comment:
* The enzyme is responsible for the formation of the alcoholic aroma in oolong and black tea. In addition to beta-primeverosides [i.e. 6-O-(beta-D-xylopyranosyl)-beta-D-glucopyranosides], it also hydrolyses 6-O-(beta-D-apiofuranosyl)-beta-D-glucopyranosides and, less rapidly, beta-vicianosides and 6-O-(alpha-L-arabinofuranosyl)-beta-D-glucopyranosides, but not beta-glucosides. Geranyl-, linaloyl-, benzyl- and p-nitrophenol glycosides are all hydrolysed.

History:
* EC 3.2.1.149 created 2001

References:
* Ijima Y et al. Characterization of beta-primeverosidase, being concerned with alcoholic aroma formation in tea leaves to be processed into black tea, and preliminary observations on its substrate specificity. J Agric Food Chem 46:1712-1718 (1998)
* Ogawa K et al. Purification of a beta-primeverosidase concerned with alcoholic aroma formation in tea leaves (cv. Shuxian) to be processed to oolong tea. J Agric Food Chem 45:877-882 (1997)
